An enzyme class
Reactions measured:
- S-Adenosyl-L-methionine + Phenol <-> S-Adenosyl-L-homocysteine + Anisole
- S-Adenosyl-L-methionine + 3,4-Dihydroxyphenylacetate <-> S-Adenosyl-L-homocysteine + 3-Methoxy-4-hydroxyphenylacetate
- S-Adenosyl-L-methionine + Acetaminophen <-> S-Adenosyl-L-homocysteine + N-(4-Methoxyphenyl)-acetamide

EC 2.1.1.25, phenol O-methyltransferase (SABIO-RK enzyme)
Other names: S-adenosyl-L-methionine:phenol O-methyltransferase; PMT
Class: Transferases > Transferring one-carbon groups > Methyltransferases